# Lhx2 (LIM homeobox protein 2)

Organism: Mus musculus
Source: TRRUST v2
Content: regulatory links found by sentence-based text mining and checked by hand

Activated targets (4):
- Cga (glycoprotein hormones, alpha subunit): PMID 17446187, 7513049
- Rax (retina and anterior neural fold homeobox): PMID 25505333
- Robo2 (roundabout guidance receptor 2): PMID 23136391
- Tshb (thyroid stimulating hormone, beta subunit): PMID 17446187

Targets, direction not stated (3):
- Or8a1 (olfactory receptor family 8 subfamily A member 1): PMID 17350283
- Rarres2 (retinoic acid receptor responder (tazarotene induced) 2): PMID 25505333
- Rig1 (regulation of Igh-1b 1): PMID 18701067
